Irak1: innate immunity interactions
Curated in InnateDB. Organism: Mus musculus.

Complex of 10 interactors (physical association; Tlr4 dna). anti bait coimmunoprecipitation, macrophage, ascites, PMID 21911421
Complex of 3 interactors (physical association). coimmunoprecipitation, embryonic fibroblast cell line, PMID 17785432
Complex of 3 interactors (physical association). coimmunoprecipitation, pre-B lymphocyte, PMID 12566447
Complex of 5 interactors (physical association). coimmunoprecipitation, peritoneal macrophage, peritoneum, PMID 16951688
Complex of 8 interactors (physical association; Tlr9 dna). anti bait coimmunoprecipitation, macrophage, ascites, PMID 21911421
FADD physically interacts with Irak1 (physical interaction). coimmunoprecipitation, embryonic fibroblast cell line, PMID 17785432
IRAK1 physically interacts with IRAK1 (physical interaction). coimmunoprecipitation, kidney cell line, PMID 11096118
Il18r1 physically interacts with Irak1 (physical interaction). coimmunoprecipitation, T cell, T-cell lymphoma cell, PMID 9514903
Il1r1 physically interacts with Irak1 (physical interaction). coimmunoprecipitation, fibroblast, PMID 17337443; coimmunoprecipitation, T cell, T-cell lymphoma cell, PMID 10854325; anti tag coimmunoprecipitation, kidney cell line, PMID 10854325; anti tag coimmunoprecipitation, kidney cell line, PMID 11909531
Irak1 interacts with Fadd (physical association). coimmunoprecipitation, peritoneal macrophage, peritoneum, PMID 19596990
Irak1 interacts with Irak3 (physical association). anti tag coimmunoprecipitation, epithelial cell, embryonic kidney cell line, PMID 19166926
Irak1 interacts with Ptpn6 (physical association). coimmunoprecipitation, peritoneal macrophage, peritoneum, PMID 18391954
Irak1 interacts with Rnf41 (physical association). coimmunoprecipitation, peritoneal macrophage, peritoneum, PMID 19483718; affinity chromatography technology, PMID 19483718
Irak1 interacts with Rsad2 (physical association). anti bait coimmunoprecipitation, dendritic cell, bone marrow, PMID 21435586; affinity chromatography technology, PMID 21435586
Irak1 interacts with Senp1 (physical association). anti bait coimmunoprecipitation, epithelial cell, intestine, PMID 23143987
Irak1 interacts with Traf6 (physical association; Irak1 as enzyme, Traf6 as enzyme target). coimmunoprecipitation, PMID 12566447; anti bait coimmunoprecipitation, dendritic cell, bone marrow, PMID 21460221; affinity chromatography technology, PMID 16831874; affinity chromatography technology, PMID 21460221
Irak1 physically associates with Irak1 (physical association). anti tag coimmunoprecipitation, epithelial cell, embryonic kidney cell line, PMID 19166926; affinity chromatography technology, PMID 21460221
Irak1 physically interacts with Bcl10 (physical interaction). coimmunoprecipitation, macrophage, ascites, PMID 16831874
Irak1 physically interacts with Irak3 (physical interaction). coimmunoprecipitation, macrophage, macrophage cell line, PMID 15833358
Irak1 physically interacts with Irak4 (physical interaction). coimmunoprecipitation, fibroblast, PMID 17337443; protein complementation assay, PMID 19378012
Irak1 physically interacts with Stat3 (physical interaction). coimmunoprecipitation, splenocyte, PMID 15465816
Irak1 physically interacts with Tifa (physical interaction). gst pull down, kidney cell line, PMID 12566447; anti tag coimmunoprecipitation, fibroblast, PMID 12566447
Irak1 physically interacts with Tollip (physical interaction). coimmunoprecipitation, kidney cell line, PMID 10854325
Irak1 physically interacts with Traf6 (physical interaction). coimmunoprecipitation, T cell, T-cell lymphoma cell, PMID 9514903; coimmunoprecipitation, macrophage, ascites, PMID 12867418; coimmunoprecipitation, macrophage, ascites, PMID 16831874; coimmunoprecipitation, embryonic fibroblast cell line, PMID 17785432
Map3k7 physically interacts with Irak1 (physical interaction). coimmunoprecipitation, macrophage, ascites, PMID 16831874
Myd88 interacts with Irak1 (physical association). coimmunoprecipitation, PMID 10854325; anti bait coimmunoprecipitation, macrophage, PMID 21441935; affinity chromatography technology, PMID 15952741; anti tag coimmunoprecipitation, PMID 22011580; anti bait coimmunoprecipitation, bone marrow-derived macrophage, PMID 26732763
Myd88 physically interacts with Irak1 (physical interaction; Myd88 dna). anti tag coimmunoprecipitation, kidney cell line, PMID 10854325; coimmunoprecipitation, embryonic fibroblast cell line, PMID 17785432; far western blotting, PMID 21743479
Nfkbia physically interacts with Irak1 (physical interaction). chromatin immunoprecipitation assays, macrophage, ascites, PMID 18276832
PIN1 interacts with Irak1 (physical association). pull down, macrophage, ascites, PMID 21743479
Peli2 interacts with Irak1 (physical association). anti tag coimmunoprecipitation, kidney cell line, PMID 12370331; unspecified method, PMID 12370331
Phosphorylation of Irak1 by Irak1 (phosphorylation; Irak1 as enzyme, Irak1 as enzyme target). in-gel kinase assay, kidney cell line, PMID 12054681
Prkce interacts with Irak1 (physical association). anti bait coimmunoprecipitation, macrophage, bone marrow, PMID 20044140; affinity chromatography technology, PMID 20044140